Diagram of oocyte fate trajectory in ovine antral follicles
Single-cell multi-omics analysis decodes molecular characteristics of sheep oocyte fate in vivo maturation. Yujun Yao, et al. Fundam Res. 2026 May;6(3). PMC13247468, F7

Diagram of oocyte fate trajectory in ovine antral follicles. The maturation of oocytes in ovine antral follicles is orchestrated through distinct regulatory pathways. One of these pathways involves the granulosa cells, which provide the ET-1 ligand during oocyte development. The oocyte expresses the EDNRA, receiving the ET-1 signal, which promotes its progression toward maturation. Additionally, Elevated expression of these M-decay factors (such as CNOT6L, CNOT7 and DCP2) facilitates the preparation and near-completion of the M-decay process in ovine oocytes, advancing toward maturity. Meanwhile, these upregulated genes, modulated by DNA methylation dynamics (such as LPIN1 and EPB41) and chromatin accessibility (such as CSTF1 and ARID2), play essential regulatory roles during oocyte developmental progression

Candidate Homo sapiens genes, from OCR of the figure and alias matching: EDN1, EDNRA, LPIN1, EPB41, CSTF1, ARID2, CNOT7, CNOT6L, DCP2
